RBM14 (Homo sapiens): relations recorded in PhosphoSitePlus

RBM14 has its phosphorylation controlled by AURKB [PMID 17924679, 18212344, 18220336, 18669648, 19276368, 19367720 and 36 more]; CHEK1 [PMID 17924679, 18212344, 18220336, 18669648, 19276368, 19367720 and 38 more].